Relations of Homo sapiens TDRD1 in Comparative Toxicogenomics Database, through Pathway Commons
This database curates links between chemicals and genes. Its gene-to-gene pairs are inferred by rule, often only because both genes are linked to the same chemical, so the cited papers may not show a direct effect.

TDRD1 is affected by CGP 52608 [PMID 28238834]; aflatoxin B1 [PMID 27153756]; benzo[a]pyrene [PMID 27901495]; hydrogen peroxide [PMID 21179406]; malathion [PMID 37047231]; propanal [PMID 26079696]; temozolomide [PMID 31758290]; valproic acid [PMID 29154799].
TDRD1 is in a complex with RORA.